Organism: Homo sapiens
Source: DisGeNet, disease

Members (2):
1. LMBR1, PITX1

Category: LAURIN-SANDROW SYNDROME